Novel therapy of prostate cancer employing a combination of viral-based immunotherapy and a small molecule BH3 mimetic.
Novel therapy of prostate cancer employing a combination of viral-based immunotherapy and a small molecule BH3 mimetic. Siddik Sarkar, et al. Oncoimmunology. 2016 Mar;5(3):e1078059. PMC4839355, Figure 1

Combinatorial effect of a Cancer Terminator Virus (Ad.tCCN1-CTV-m7) and a BH3 mimetic (BI-97D6) in eradicating prostate cancer (CaP): Ad.tCCN1-CTV-m7 was mixed with decorated (targeted) microbubbles (MB) specifically targeting and binding to the prostate tumor vasculature that overexpresses VCAM-1, and injected intravenously (by tail vein injection) followed by delivery to the prostate region by the ultrasound-targeted microbubble-destruction (UTMD) approach. Following release and subsequent infection of the CaP cells, Ad.tCCN1-CTV-m7 selectively replicates in CaP cells resulting in production of mda-7/IL-24, which upon translation into protein can be secreted into the circulation or directly kill infected cancer cells. MDA-7/IL-24 can promote mitochondrial intrinsic apoptosis via the Bcl-2-family pathway (as well as extrinsic apoptosis via death receptors), as well as ER stress or toxic autophagy in prostate tumors (primary site of infection). BI-97D6, which displays some antitumor activity in CaP as a single agent, synergistically co-operates with Ad.tCCN1-CTV-m7 in inducing cancer-specific apoptosis. BI-97D6 also stabilized mda-7/IL-24 mRNA further enhancing the production of MDA-7/IL-24 protein. The secreted MDA-7/IL-24 protein acts as a cytokine on adjacent uninfected CaP cells or tumors located distantly (lung, bone metastasis) via receptor dimerization and signal transduction culminating in cancer-specific apoptosis. It can also activate anti-angiogenesis effects and antitumor-immune responses further amplifying the antitumor effects of MDA-7/IL-24, thereby culminating in eradicating the primary CaP as well as any metastasis to distant sites in the body.

Automatic matches of the figure's words to Homo sapiens gene names (unchecked): IL24, VEGFB, IL12A, MAPK14, BCL2L1, IL6, VEGFA, VEGFC, MAPK13, TGFA, HSP90B1, MAPK11, IL20RB, MAPK12, PGF, IL12B, VEGFD
